Pathway figure: ER supports protein translation, replication, and assembly of flaviviruses
Paper: ER functions are exploited by viruses to support distinct stages of their life cycle. Yu-Jie Chen, et al. Biochem Soc Trans. ;48(5):2173-2184. PMC7880721, F3

Caption: After receptor-mediated endocytosis, flavivirus reaches the endosome where its membrane fuses with the endosomal membrane (step 1). This step releases the nucleocapsid into the cytosol where it is uncoated. The naked positive-sense RNA genome is co-translationally translocated on the ER by the Sec61 translocon (step 2), generating a single polyprotein which, after cleavage, produces three structural proteins (C, prM, and E), as well as seven non-structural proteins (NSPs) (step 3); the EMC supports biosynthesis of some of the NSPs. Importantly, the NSPs create a replication organelle in the ER that promotes replication of the viral genomic RNA (gRNA) (step 4). The replicated gRNA is packaged with the C protein to form the nucleocapsid which assembles with the viral prM and E membrane proteins on the ER membrane, thereby generating a new progeny that exits the ER (step 5). The new viral particle reaches the Golgi (step 6) and uses the classic secretory pathway to undergo egress.
